Transport systems of one family in the Transporter Classification Database (Auxiliary transport proteins).

Alpha/beta hydrolase domain-containing protein 17A, ABHD17a, a thioesterase that hydrolyzes fatty acids from S-acylated cysteine residues in proteins (Lin and Conibear 2015) and has depalmitoylating activity towards NRAS and DLG4/PSD95. Site-specific deacylation by ABHD17a controls BK channel splice variant activities (McClafferty et al. 2020).
Example: ABHD17a of Homo sapiens
Substrates: thiocarboxylic ester
Protein: ABHD17A (Q96GS6) - Alpha/beta hydrolase domain-containing protein 17A - Homo sapiens (Human) - 1 TMS - Cell membrane / Lipid-anchor / Cytoplasmic side

Together, these records describe The Acyl Protein Thioesterase (APTE) Family (TC 8.A.161).